CAPN6: pathway-derived functional interactions
Reactome functional interaction network. Organism: Homo sapiens.

- CAPN6 acts on [catalysis] HTT.